# small subunit ribosomal protein S34
KEGG ortholog K17412
Symbol: MRPS34

Pathways:
Ribosome (map03010)

Diseases:
Combined oxidative phosphorylation deficiency (H00891)

Functional classification:
KEGG Orthology (KO) > Brite Hierarchies > Protein families: genetic information processing > Ribosome
Ribosome > Ribosomal proteins > Mitochondria/ Chloroplast > Small subunit
Ribosomal proteins [br01610.html] > Ribosomal proteins in prokaryotes and eukaryotes

Genes in model organisms:
Homo sapiens (human): MRPS34
Mus musculus (house mouse): Mrps34
Drosophila melanogaster (fruit fly): mRpS34
Caenorhabditis elegans (nematode): mrps-34
Rattus norvegicus (rat): Mrps34
Danio rerio (zebrafish): mrps34

Cross-references:
GO: 0005763

References:
Cavdar Koc E et al. The small subunit of the mammalian mitochondrial ribosome. Identification of the full complement of ribosomal proteins present. J Biol Chem 276:19363-74 (2001) doi:10.1074/jbc.M100727200
